Mechanisms involved in the induction of depressive symptoms in inflammatory conditions (gray arrows) and potential therapeutic implications following pharmacological or nutritional interventions (blue arrows)
Brain Kynurenine and BH4 Pathways: Relevance to the Pathophysiology and Treatment of Inflammation-Driven Depressive Symptoms. Sylvie Vancassel, et al. Front Neurosci. 2018;12:499. PMC6095005, F3

Mechanisms involved in the induction of depressive symptoms in inflammatory conditions (gray arrows) and potential therapeutic implications following pharmacological or nutritional interventions (blue arrows). Activation of the indoleamine 2,3-dioxygenase (IDO) in inflammatory conditions leads to the production of kynurenine from tryptophan, at the expense of serotonin production. The synthesis of serotonin and other monoamines is also impaired because of reduced bioavailability of tetrahydrobiopterin (BH4) that results from the induction of GTP-cyclohydrolase-1 (GCH1) by cytokines. By concomitantly activating the kynurenine monooxygenase (KMO), inflammation promotes the production of the neurotoxic metabolite quinolinic acid, while synthesis of kynurenic acid, rather neuroprotective, is reduced. Both inflammation-induced reduction of monoamine production and increase of neuronal damages ultimately contribute to the development of depressive symptoms. In that context, different therapeutic strategies targeting these mechanisms can be identified. They include: classical antidepressants that aim to increase monoamine synthesis, but also able of reducing inflammation or kynurenine pathway activation; anti-inflammatory interventions with antibiotics, ω3-PUFAs, anti-cytokine antibodies or NSAIDs; IDO or KMO inhibitors; antagonists of the NMDA receptors such as ketamine, and BH4 supplementation. PAH, phenylalanine hydroxylase; TH, tyrosine hydroxylase; TrypOH, tryptophan hydroxylase.

Text mining of the figure suggests these Homo sapiens genes: PAH, TH, KMO
